cellobiose epimerase
EC 5.1.3.11
Class: Isomerases > Racemases and epimerases > Acting on carbohydrates and derivatives
Systematic name: cellobiose 2-epimerase

[Reaction]
  cellobiose = 4-O-beta-D-glucopyranosyl-D-mannose

[Reactions in KEGG]
  Cellobiose <=> G01630 (R06245)
  Mannobiose <=> 4-O-beta-D-Mannopyranosyl-D-glucopyranose (R10810)
  Cellobiose <=> 4-O-beta-D-Glucopyranosyl-D-mannose (R01445)

[Substrates]
  cellobiose

[Products]
  4-O-beta-D-glucopyranosyl-D-mannose

[Comment]
  The enzyme catalyses the interconversion between D-glucose and D-mannose residues at the reducing end of beta-1,4-linked disaccharides by epimerizing the hydroxyl group at the C-2 position of the glucose moiety.

[Orthologs]
  cellobiose epimerase (cbe, mbe, K16213)

[History]
  EC 5.1.3.11 created 1972

[References]
  Tyler TR and Leatherwood JM. Epimerization of disaccharides by enzyme preparations from Ruminococcus albus. Arch Biochem Biophys 119:363-7 (1967) PMID:6069974
  Ito S et al. Enzymatic properties of cellobiose 2-epimerase from Ruminococcus albus and the synthesis of rare oligosaccharides by the enzyme. Appl Microbiol Biotechnol 79:433-41 (2008) PMID:18392616
  Fujiwara T et al. Crystal structure of Ruminococcus albus cellobiose 2-epimerase: structural insights into epimerization of unmodified sugar. FEBS Lett 587:840-6 (2013) PMID:23462136
